Pathway figure: Schematic diagram shows the details of RhoA and Rac1 involved in the mechanotransduction, proliferation, and osteogenic/chondrogenic differentiation of BMSCs
Paper: Bionic Nanostructures Create Mechanical Signals to Mediate the Composite Structural Bone Regeneration Through Multi‐System Regulation. Yangfan Pei, et al. Adv Sci (Weinh). 2025 Aug;12(31). PMC12376681, F6
Automatic matches of the figure's words to Homo sapiens gene names (unchecked): RHOA, CCND1, SOX9

Caption: Schematic diagram shows the details of RhoA and Rac1 involved in the mechanotransduction, proliferation, and osteogenic/chondrogenic differentiation of BMSCs. A) Hydrostatic pressure regulates cell cycle initiation through both the RhoA/Rock and the Rac1 signaling pathways. At the same time, the mechanical stimulation promoted cytoskeletal assembly in BMSCs through the up‐regulation of RhoA/ROCK activities, and activation of the JNK1/2 pathway by down‐regulation of Rac1 activity. B) Hydrostatic pressure could also enhance the expression of marker genes for early osteogenic differentiation through the up‐regulation of RhoA activation or enhance the expression of chondrogenic marker genes in BMSCs during chondrogenic differentiation via the up‐regulation of Rac1 activity. Reproduced with permission.[ 64 ] Copyright 2015, Elsevier
